MNXR204955: reaction in the MetaNetX namespace

Reaction: glutaryl-CoA + FAD = FADH2 + Glutaconyl Coenzyme A + 2 H(+)
Mass and charge balanced.
Compounds:
- glutaryl-CoA (MNXM1104451; chebi:57378), C26H37N7O19P3S, charge -5, SMILES CC(C)(COP(=O)([O-])OP(=O)([O-])OC[C@H]1O[C@@H](N2C=NC3=C2N=CN=C3N)[C@H](O)[C@@H]1OP(=O)([O-])[O-])[C@@H](O)C(=O)NCCC(=O)NCCSC(=O)CCCC(=O)[O-]
- FAD (MNXM1364149; chebi:57692), C27H33N9O15P2, charge 0, SMILES CC1=CC2=C(C=C1C)N(C[C@H](O)[C@H](O)[C@H](O)COP(=O)(O)OP(=O)(O)OC[C@H]1O[C@@H](N3C=NC4=C3N=CN=C4N)[C@H](O)[C@@H]1O)C1=NC(=O)NC(=O)C1=N2
- FADH2 (MNXM1105762; chebi:58307), C27H33N9O15P2, charge -2, SMILES CC1=CC2=C(C=C1C)N(C[C@H](O)[C@H](O)[C@H](O)COP(=O)([O-])OP(=O)([O-])OC[C@H]1O[C@@H](N3C=NC4=C3N=CN=C4N)[C@H](O)[C@@H]1O)C1=C(N2)C(=O)NC(=O)N1
- Glutaconyl Coenzyme A (MNXM1560617; vmhM:glutacoa), C26H35N7O19P3S, charge -5, SMILES CC(C)(COP(=O)(O)OP(=O)(O)OCC1OC(N2C=NC3=C(N)N=CN=C32)C(O)C1OP(=O)([O-])[O-])C(O)C([O-])=NCCC([O-])=NCCSC(=O)C=CCC(=O)[O-]
- H(+) (MNXM1; mnx:PROTON), H, charge 1, SMILES [H+]

The same reaction in each source database:
- VMH GLUTACOAm: glutaryl-CoA(5-) + Flavin adenine dinucleotide oxidized => Flavin adenine dinucleotide reduced + Glutaconyl Coenzyme A
- VMH TD2GLTRCOAm: glutaryl-CoA(5-) + Flavin adenine dinucleotide oxidized => Flavin adenine dinucleotide reduced + Trans-Delta-2-Glutaryl Coenzyme A
